L-rhamnose metabolism in Leptothrix cholodnii (strain ATCC 51168 / LMG 8142 / SP-6) (Leptothrix discophora (strain SP-6))

Class: Carbohydrate metabolism

Member: L-rhamnose mutarotase, gene rhaM (Lcho_2208), UniProt B1Y3E6, EC 5.1.3.32
  alpha-L-rhamnose = beta-L-rhamnose [RHEA:25584]
  Location: Cytoplasm
  Evidence for the pathway: by sequence model
